SNRPD1: pathway-derived functional interactions
Reactome functional interaction network. Organism: Homo sapiens.

- SNRPD1 acts on [catalysis, same complex, shared input] ACIN1, AQR, BCAS2, BUD13, BUD31, C9ORF78, CACTIN, CASC3, CCAR1, CCDC12, CDC40, CDC5L, CHERP, CRNKL1, CTNNBL1, CWC15, CWC22, CWC25, CWC27, CWF19L2, DDX41, DDX42, DDX46, DHX16, DHX35, DHX38, DHX8, DNAJC8, EIF4A3, FAM32A, FAM50A, GCFC2, GPATCH1, GPKOW, HSPA8, ISY1, LENG1, MAGOH, MAGOHB, MFAP1, NKAP, NSRP1, PHF5A, PLRG1, PNN, PPIE, PPIG, PPIL1, PPIL2, PPIL3, PPIL4, PPP1R8, PPWD1, PRCC, PRKRIP1, PRPF18, PRPF19, PRPF38A, PUF60, RBM17, RBM22, RBM5, RBM8A, RBMX2, RNF113A, RNPS1, SAP18, SDE2, SF3A1, SF3A2, SF3A3, SF3B1, SF3B2, SF3B3, SF3B4, SF3B5, SF3B6, SLU7, SMNDC1, SNIP1, SNRPA1, SNRPB2, SNRPN, SNW1, STEEP1, SYF2, TCERG1, TFIP11, U2SURP, UBL5, UPF3B, WBP4, WDR70, XAB2, YJU2, ZMAT2, ZNF830.
- SNRPD1 acts on and is acted on by [catalysis, same complex, shared input] DDX5, DHX15, DHX9, FUS, GTF2F1, GTF2F2, HNRNPA1, HNRNPA2B1, HNRNPA3, HNRNPC, HNRNPD, HNRNPF, HNRNPH1, HNRNPH2, HNRNPK, HNRNPL, HNRNPM, HNRNPR, HNRNPU, HTATSF1, LUC7L3, NCBP1, NCBP2, PCBP1, PCBP2, POLR2A, POLR2B, POLR2C, POLR2D, POLR2E, POLR2F, POLR2G, POLR2H, POLR2I, POLR2J, POLR2K, POLR2L, PQBP1, PRPF40A, PTBP1, RBM10, RBM25, RBM39, RBM7, RBMX, SF1, SNRNP70, SNRPA, SNRPB, SNRPC, SNRPD2, SNRPD3, SNRPE, SNRPF, SNRPG, SRRM2, SRRT, SRSF1, SRSF10, SRSF11, SRSF12, SRSF2, SRSF3, SRSF4, SRSF5, SRSF6, SRSF7, SRSF8, SRSF9, SUGP1, TRA2B, U2AF1, U2AF1L4, U2AF2, WBP11, YBX1.
- SNRPD1 is acted on by [activation] AAAS, NDC1, NUP107, NUP133, NUP153, NUP155, NUP160, NUP188, NUP205, NUP210, NUP214, NUP35, NUP37, NUP42, NUP43, NUP50, NUP54, NUP58, NUP62, NUP85, NUP88, NUP93, NUP98, POM121, POM121C, RAE1, RANBP2, SEC13, SEH1L, TPR.
- SNRPD1 is acted on by [catalysis] CLNS1A, PRMT5, TGS1, WDR77.
- SNRPD1 is functionally linked, without direction, to [same complex, shared input] ALYREF, DDX20, DDX23, DDX39B, EFTUD2, GEMIN2, GEMIN4, GEMIN5, GEMIN6, GEMIN7, GEMIN8, IK, LSM2, LSM3, LSM4, LSM5, LSM6, LSM7, LSM8, MTREX, PDCD7, PPIH, PRP4K, PRPF3, PRPF31, PRPF4, PRPF6, PRPF8, RBM42, RNPC3, SART1, SMN1, SMU1, SNRNP200, SNRNP25, SNRNP27, SNRNP35, SNRNP40, SNRNP48, SNU13, SNUPN, SRRM1, TXNL4A, USP39, ZCRB1, ZMAT5, ZRSR2.
- SNRPD1 is functionally linked, without direction, to [same complex] CD2BP2, CLP1, CPSF1, CPSF2, CPSF3, CPSF4, CPSF6, CPSF7, CSTF1, CSTF2, CSTF2T, CSTF3, ELAVL1, ELAVL2, FIP1L1, HNRNPA0, HNRNPUL1, NUDT21, PABPN1, PAPOLA, PCF11, SYMPK, WDR33.